RHEA:64204: 1-(10Z-heptadecenoyl)-sn-glycero-3-phosphoethanolamine + (5Z,8Z,11Z,14Z)-eicosatetraenoyl-CoA = 1-(10Z-heptadecenoyl)-2-(5Z,8Z,11Z,14Z-eicosatetraenoyl)-sn-glycero-3-phosphoethanolamine + CoA

Left side:
- 1-(10Z-heptadecenoyl)-sn-glycero-3-phosphoethanolamine [1-(10Z-heptadecenoyl)-sn-glycero-3-phosphoethanolamine zwitterion]: CHEBI:149768; formula C22H44NO7P, charge 0; SMILES CCCCCC/C=C\CCCCCCCCC(=O)OC[C@@H](O)COP(=O)([O-])OCC[NH3+]
- (5Z,8Z,11Z,14Z)-eicosatetraenoyl-CoA [arachidonoyl-CoA(4−)]: CHEBI:57368; formula C41H62N7O17P3S, charge -4; SMILES CCCCC/C=C\C/C=C\C/C=C\C/C=C\CCCC(=O)SCCNC(=O)CCNC(=O)[C@H](O)C(C)(C)COP(=O)([O-])OP(=O)([O-])OC[C@H]1O[C@@H](n2cnc3c(N)ncnc32)[C@H](O)[C@@H]1OP(=O)([O-])[O-]
Right side:
- 1-(10Z-heptadecenoyl)-2-(5Z,8Z,11Z,14Z-eicosatetraenoyl)-sn-glycero-3-phosphoethanolamine [1-(10Z-heptadecenoyl)-2-arachidonoyl-sn-glycero-3-phosphoethanolamine zwitterion]: CHEBI:149769; formula C42H74NO8P, charge 0; SMILES CCCCC/C=C\C/C=C\C/C=C\C/C=C\CCCC(=O)O[C@H](COC(=O)CCCCCCCC/C=C\CCCCCC)COP(=O)([O-])OCC[NH3+]
- CoA [coenzyme A(4−)]: CHEBI:57287; formula C21H32N7O16P3S, charge -4; SMILES CC(C)(COP(=O)([O-])OP(=O)([O-])OC[C@H]1O[C@@H](n2cnc3c(N)ncnc32)[C@H](O)[C@@H]1OP(=O)([O-])[O-])[C@@H](O)C(=O)NCCC(=O)NCCS
Reaction SMILES (left to right): CCCCCC/C=C\CCCCCCCCC(=O)OC[C@@H](O)COP(=O)([O-])OCC[NH3+].CCCCC/C=C\C/C=C\C/C=C\C/C=C\CCCC(=O)SCCNC(=O)CCNC(=O)[C@H](O)C(C)(C)COP(=O)([O-])OP(=O)([O-])OC[C@H]1O[C@@H](N2C=NC3=C2N=CN=C3N)[C@H](O)[C@@H]1OP(=O)([O-])[O-]>>CCCCC/C=C\C/C=C\C/C=C\C/C=C\CCCC(=O)O[C@H](COC(=O)CCCCCCCC/C=C\CCCCCC)COP(=O)([O-])OCC[NH3+].CC(C)(COP(=O)([O-])OP(=O)([O-])OC[C@H]1O[C@@H](N2C=NC3=C2N=CN=C3N)[C@H](O)[C@@H]1OP(=O)([O-])[O-])[C@@H](O)C(=O)NCCC(=O)NCCS
Status: approved, chemically balanced.
Gene Ontology function: GO:0106262 1-acylglycerophosphoethanolamine O-acyltransferase activity
Specific form of: a 1-acyl-sn-glycero-3-phosphoethanolamine + (5Z,8Z,11Z,14Z)-eicosatetraenoyl-CoA = 1-acyl-2-(5Z,8Z,11Z,14Z)-eicosatetraenoyl-sn-glycero-3-phosphoethanolamine + CoA (RHEA:37575)

Enzymes curated in Swiss-Prot (4 proteins, 4 organisms):
- Mus musculus (Mouse): Lpcat3, Lysophospholipid acyltransferase 5 (Q91V01; physiological direction left-to-right; experimental; PMID:25898003)
- Bos taurus (Bovine): LPCAT3, Lysophospholipid acyltransferase 5 (Q3SZL3; physiological direction left-to-right; by similarity)
- Homo sapiens (Human): LPCAT3, Lysophospholipid acyltransferase 5 (Q6P1A2; physiological direction left-to-right; by similarity)
- Rattus norvegicus (Rat): Lpcat3, Lysophospholipid acyltransferase 5 (Q5FVN0; physiological direction left-to-right; by similarity)

Literature: PMID:25898003
